Compound: Glucoputranjivin
KEGG compound C08418
Also called: 1-Methylethyl glucosinolate

## Properties
  Formula: C10H19NO9S2
  Exact mass: 361.0501
  Mol weight: 361.39

## Pathways
  Biosynthesis of secondary metabolites (map01110)
  2-Oxocarboxylic acid metabolism (map01210)

## Classification
  Phytochemical compounds > Amino acid related compounds > Glucosinolates > Glucosinolates derived from valine
  Glycosides > S-glycosides

## Cross-references
  CAS: 18432-16-1
  PubChem: 10614
  ChEBI: 5414 79331
  KNApSAcK: C00001479
  J-GLOBAL: J2.766.020G
